Organism: Cochliobolus carbonum (Maize leaf spot fungus) (Bipolaris zeicola)

Member: Endo-1,4-beta-xylanase I, gene XYL1, UniProt Q06562, EC 3.2.1.8
  Endohydrolysis of (1->4)-beta-D-xylosidic linkages in xylans.
  Location: Secreted
  Function: Major xylan-degrading enzyme. Contributes to the hydrolysis of arabinoxylan, the major component of maize cell-walls.

Pathway: xylan degradation (glycan degradation) in Cochliobolus carbonum (Maize leaf spot fungus) (Bipolaris zeicola).
